Possible Homo sapiens genes, matched automatically to the figure's text: DAP, AN, MCU, CLPS, FRY

Caption: Schematic diagrams of core pathways by KEGG enrichment analysis, NOD-Like Receptor signaling pathway and NF-κB signaling pathway and notably expressed genes (Red rectangles represent significantly expressed genes; The yellow box circles the complete signal path). Prediction of BCP binding to NLRP3 and NF‐κB signaling.
Paper: β-Caryophyllene Ameliorates MSU-Induced Gouty Arthritis and Inflammation Through Inhibiting NLRP3 and NF-κB Signal Pathway: In Silico and In Vivo. Wan-Yang Li, et al. Front Pharmacol. 2021;12:651305. PMC8103215, F4
Pathway figure: Beta-Caryophyllene Ameliorates MSU-Induced Gouty Arthritis and Inflammation Through Inhibiting NLRP3 and NFKB Signal Pathway: In Silico and In Vivo
